Reaction: formaldehyde (MNXM1364673) + H2O2 (MNXM732620) + L-tryptophan (MNXM741553) = N-Methyltryptophan (MNXM733786) + O2 (MNXM735438) + H2O (WATER)
Not balanced or not checked.
Compounds:
- formaldehyde (MNXM1364673; chebi:16842), CH2O, charge 0, SMILES [H]C([H])=O
- H2O2 (MNXM732620; chebi:16240), H2O2, charge 0, SMILES [H]OO[H]
- L-tryptophan (MNXM741553; chebi:57912), C11H12N2O2, charge 0, SMILES [NH3+][C@@H](CC1=CNC2=C1C=CC=C2)C(=O)[O-]
- N-Methyltryptophan (MNXM733786; seedM:cpd15389)
- O2 (MNXM735438; chebi:15379), O2, charge 0, SMILES O=O
- H2O (WATER; mnx:WATER), H2O, charge 0, SMILES [H]O[H]

The same reaction in each source database:
- ModelSEED: H2O + O2 + N-Methyltryptophan = H2O2 + Formaldehyde + L-Tryptophan

Names: N-methyl-tryptophan oxidase; N-methyltryptophan oxidase; RXN0-301.c; N-methyl-L-amino-acid oxidase
EC numbers: 1.5.3.2 (N-methyl-L-amino-acid oxidase)
Source identifiers: ModelSEED rxn08965
MetaNetX MNXR145729
